Inhibition of the PI3K/Akt/GSK3 Pathway Downstream of BCR/ABL, Jak2-V617F, or FLT3-ITD Downregulates DNA Damage-Induced Chk1 Activation as Well as G2/M Arrest and Prominently Enhances Induction of Apoptosis
Inhibition of the PI3K/Akt/GSK3 Pathway Downstream of BCR/ABL, Jak2-V617F, or FLT3-ITD Downregulates DNA Damage-Induced Chk1 Activation as Well as G2/M Arrest and Prominently Enhances Induction of Apoptosis. Tetsuya Kurosu, et al. PLoS One. 2013;8(11):e79478. PMC3832535, F8

Chemotherapeutics induces Chk1-mediated G2/M cell cycle arrest to downregulate induction of apoptosis. Inhibition of BCR/ABL, FLT3-ITD, or Jak2-V617F by imatinib, sorafenib, of JakI-1, respectively, as well as inhibition of PI3K or Akt by GDC-0941 or MK-2206, respectively, drastically enhances apoptosis in hematopoietic cells treated with chemotherapeutics. The enhancing effect, prevented by inhibition of GSK3 by SB216763, may be at least partly due to the inhibition of PI3K/Akt pathway leading to activation of GSK3, which may prevent Chk1-mediated G2/M cell cycle arrest by chemotherapeutics. Inhibition of Chk1 by its inhibitor SB218078 also prominently enhances apoptosis induced by chemotherapeutics.

Text mining of the figure suggests these Homo sapiens genes: AKT2, PIK3R3, PIK3CA, AKT3, PIK3CD, PIK3CG, PIK3CB, AKT1, PIK3R6, PIK3R5, PIK3R4, GSK3B, GSK3A, BCR, MTTP
